EC 2.8.3.12: glutaconate CoA-transferase

Reaction catalysed:
- trans-glutaconate + acetyl-CoA = (2E)-glutaconyl-CoA + acetate
Comments:
- Glutarate, (R)-2-hydroxyglutarate, propenoate and propanoate, but not (Z)-glutaconate, can also act as acceptors.
Class: Transferases (EC 2.-.-.-) > Transferring sulfur-containing groups (EC 2.8.-.-) > CoA-transferases (EC 2.8.3.-)
Rhea reactions: trans-glutaconate + acetyl-CoA = (2E)-glutaconyl-CoA + acetate (RHEA:23208)
Pathways recorded on its proteins:
- Amino-acid degradation; L-glutamate degradation via hydroxyglutarate pathway; crotonoyl-CoA from L-glutamate (2)

Swiss-Prot proteins (2 in 1 organisms):
- Acidaminococcus fermentans (strain ATCC 25085 / DSM 20731 / CCUG 9996 / CIP 106432 / VR4): gctA (Q59111), gctB (Q59112)
